Reaction: (2Z,6E,10E)-geranylgeranyl diphosphate (MNXM1102546) + 3 H(+) (MNXM1) + 7 isopentenyl diphosphate (MNXM83) = 7 diphosphate (MNXM11) + undecaprenyl diphosphate (MNXM1364680)
Mass and charge balanced.
Compounds:
- (2Z,6E,10E)-geranylgeranyl diphosphate (MNXM1102546; chebi:62639), C20H33O7P2, charge -3, SMILES CC(C)=CCC/C(C)=C/CC/C(C)=C/CC/C(C)=C\COP(=O)([O-])OP(=O)([O-])[O-]
- H(+) (MNXM1; mnx:PROTON), H, charge 1, SMILES [H+]
- isopentenyl diphosphate (MNXM83; chebi:128769), C5H9O7P2, charge -3, SMILES C=C(C)CCOP(=O)([O-])OP(=O)([O-])[O-]
- diphosphate (MNXM11; chebi:33019), HO7P2, charge -3, SMILES [H]OP(=O)([O-])OP(=O)([O-])[O-]
- undecaprenyl diphosphate (MNXM1364680; chebi:53042), C55H92O7P2, charge 0, SMILES CC(C)=CCCC(C)=CCCC(C)=CCCC(C)=CCCC(C)=CCCC(C)=CCCC(C)=CCCC(C)=CCCC(C)=CCCC(C)=CCCC(C)=CCOP(=O)(O)OP(=O)(O)O

The same reaction in each source database:
- BiGG: 7 Diphosphate + Undecaprenyl diphosphate = 7 Isopentenyl diphosphate + Trans,trans,cis-Geranylgeranyl diphosphate

Names: Undecaprenyl-diphosphate synthase

Source identifiers: BiGG UDPDPS3
MetaNetX MNXR195400
